# N1b-N1b:C5a+*-*+C5a:C1y-C1y
KEGG reaction class RC02908 (atom-type changes at the reaction centre, the different atoms and the matched atoms)

Substrate-product pairs:
Penicillin / Isopenicillin N

Reactions:
Isopenicillin N + Acyl-CoA + H2O <=> Penicillin + CoA + L-2-Aminoadipate (R06361)

Pathways:
Penicillin and cephalosporin biosynthesis (rn00311)
Metabolic pathways (rn01100)
Biosynthesis of secondary metabolites (rn01110)

Orthologs:
isopenicillin-N N-acyltransferase [EC:2.3.1.164] (K10852)
